Flavonol 3-O-D-xylosylglycoside (cpd02517) in ModelSEED biochemistry

formula C26H28O12, charge 0, mass 532.0; SMILES O=c1c(O[C@@H]2O[C@H](CO)C(O)[C@H](O)[C@H]2O[C@@H]2OC[C@@H](O)[C@H](O)[C@H]2O)c(-c2ccccc2)oc2ccccc12; InChIKey KSXCVPLBQGWZKZ-PTMRMJEWSA-N

Synonyms: Flavonol 3-O-[D-xylosyl-(1->2)-beta-D-glycoside]; Flavonol 3-[beta-D-xylosyl-(1->2)-beta-D-glycoside]

KEGG C04069

Formed in:
- UDP-xylose + Flavonol 3-O-D-glycoside <=> UDP + H+ + Flavonol 3-O-D-xylosylglycoside (rxn06353, EC 2.4.2.35)
- UDP-xylose + Flavonol 3-O-D-galactoside <=> UDP + H+ + Flavonol 3-O-D-xylosylglycoside (rxn15396, EC 2.4.2.35)